Unithiol
Bos taurus, Comparative Toxicogenomics Database, MeSH D014494

Interactions in context:
- [PNP protein co-treated with Unithiol co-treated with Inosine] results in increased reduction of arsenic acid (PMID 12388830)
